SPIB
Type: protein
Organism: Homo sapiens
Identifier: Q01892
Protein name: Transcription factor Spi-B

Curated causal relations that act on it:
1. CSNK2A1 (Casein kinase II subunit alpha) down-regulates SPIB by phosphorylation at Ser129 (PYPSPVLsEEEDLPL), Ser144 (DSPALEVsDSESDEA), Ser37 (KHSSYPDsEGAPDSL), Ser146 (PALEVSDsESDEALV).
  Evidence (PMID 10618498; Homo sapiens): Serine residues 37 in the transactivation domain and 129, 144 and 146 in the pest domain of spi-b are phosphorylated by ckii in vitro. The ckii phosphorylation sites mapped in vitro are phosphorylated in vivo. Mutations of the ckii phosphorylation sites increase the ability of spi-b to transactivate. Spi-b phosphorylation by ckii reduces its stability
2. CSNK2A2 (Casein kinase II subunit alpha') destabilizes SPIB by phosphorylation at Ser37 (KHSSYPDsEGAPDSL), Ser144 (DSPALEVsDSESDEA), Ser146 (PALEVSDsESDEALV), Ser129 (PYPSPVLsEEEDLPL).
  Evidence (PMID 10618498; Homo sapiens, HeLa cell): Phosphorylation of the Spi-B transcription factor reduces its intrinsic stability.   Serine residues 37 in the transactivation domain and 129, 144 and 146 in the PEST domain of Spi-B are phosphorylated by CKII in vitro   The CKII phosphorylation sites mapped in vitro are phosphorylated in vivo
3. MAPK3 (Mitogen-activated protein kinase 3) acts, with unknown effect, on SPIB by phosphorylation at Thr56 (VAPPVPAtPYEAFDP).
  Evidence (PMID 8632909; Homo sapiens, B-lymphocyte): The threonine 56 was defined as the erk1 phosphorylation site by using phosphoamino-acid analyses and a spi-b mutant version